nfo
Escherichia coli K-12 MG1655, RegulonDB 14.5

Location: 2250840-2251697, forward strand
Promoter sequences: the transcription start is the capital letter

Genes in order:
1. nfo (b2159): endonuclease IV

Transcription units:
- nfo, from promoter nfop (sigma70), start -34 from nfo, sequence attcaaagcgtcatcgcataaaccactacatcttgctcctgttaacccgctatcattaccGttttcctccagcgggtttaa; activated by SoxS, MarA, Rob. Unrated evidence, PMID 7896685.
